A human disease entry

[Genes]
* (GLM1) IDH1 (isocitrate dehydrogenase (NADP(+)) 1)
* (GLM1) TP53 (tumor protein p53)
* (GLM1) ERBB2 (erb-b2 receptor tyrosine kinase 2)
* (GLM2) PTEN (phosphatase and tensin homolog)
* (GLM3) BRCA2 (BRCA2 DNA repair associated)
* (GLM9) POT1 (protection of telomeres 1)
* EGFR (amplification, overexpression) (epidermal growth factor receptor)
* MDM2 (amplification, overexpression) (MDM2 proto-oncogene)
* CDK4 (amplification) (cyclin dependent kinase 4)
* PDGFA (overexpression) (platelet derived growth factor subunit A)
* PDGFB (overexpression) (platelet derived growth factor subunit B)
* PDGFRA (overexpression, amplification) (platelet derived growth factor receptor alpha)
* PDGFRB (overexpression, amplification) (platelet derived growth factor receptor beta)
* RB1 (loss) (RB transcriptional corepressor 1)
* CDKN2A (cyclin dependent kinase inhibitor 2A)

[Pathways]
* Calcium signaling pathway (hsa04020)

[Networks]
* this disease (nt06273)
* Calcium signaling (nt06528)

[Drugs]
* Carmustine
* Temozolomide
* Tovorafenib (BRAF fusion or BRAF rearrangement, or BRAF V600 mutation positive)
* Bevacizumab
* Aminolevulinic acid hydrochloride
* Vorasidenib citrate (susceptible IDH1 or IDH2 mutation)

Name of this disease: Glioma
KEGG disease H00042
Category: Cancer

Gliomas are the most common of the primary brain tumors and account for more than 40% of all central nervous system neoplasms. Gliomas include tumours that are composed predominantly of astrocytes (astrocytomas), oligodendrocytes (oligodendrogliomas), mixtures of various glial cells (for example,oligoastrocytomas) and ependymal cells (ependymomas). The most malignant form of infiltrating astrocytoma - glioblastoma multiforme (GBM) - is one of the most aggressive human cancers. GBM may develop de novo (primary glioblastoma) or by progression from low-grade or anaplastic astrocytoma (secondary glioblastoma). Primary glioblastomas develop in older patients and typically show genetic alterations (EGFR amplification, p16/INK4a deletion, and PTEN mutations) at frequencies of 24-34%. Secondary glioblastomas develop in younger patients and frequently show overexpression of PDGF and CDK4 as well as p53 mutations (65%) and loss of Rb playing major roles in such transformations. Loss of PTEN has been implicated in both pathways, although it is much more common in the pathogenesis of primary GBM.

[Disease pathway maps]
* Glioma (hsa05214)

[Parent group]
* Solid tumor

[Classification]
* Human diseases in ICD-11 classification > 02 Neoplasms > Neoplasms of central nervous system or related structures > 2A00  Primary neoplasms of brain
* Pathway-based classification of diseases > Signal transduction > nt06526  MAPK signaling
* Pathway-based classification of diseases > Signal transduction > nt06528  Calcium signaling
* Cancer-associated carbohydrates [br08441.html]

[Cross-references]
* ICD-11: 2A00.0
* MeSH: D005910
* OMIM: 137800 613028 613029 615848

[References]
* Soni D et al. Genetics of glioblastoma multiforme: mitogenic signaling and cell cycle pathways converge. J Clin Neurosci 12:1-5 (2005) doi:10.1016/j.jocn.2004.04.001
* Holland EC. Gliomagenesis: genetic alterations and mouse models. Nat Rev Genet 2:120-9 (2001) doi:10.1038/35052535
* Zhu Y and Parada LF. The molecular and genetic basis of neurological tumours. Nat Rev Cancer 2:616-26 (2002) doi:10.1038/nrc866
* Flavahan WA et al. Insulator dysfunction and oncogene activation in IDH mutant gliomas. Nature 529:110-4 (2016) PMID:26700815 [IDH1]
* Zheng H et al. p53 and Pten control neural and glioma stem/progenitor cell renewal and differentiation. Nature 455:1129-33 (2008) PMID:18948956 [TP53]
* Mei J et al. Clinical and molecular immune characterization of ERBB2 in glioma. Int Immunopharmacol 94:107499 (2021) PMID:33640859 [ERBB2]
* Staal FJ et al. A novel germline mutation of PTEN associated with brain tumours of multiple lineages. Br J Cancer 86:1586-91 (2002) PMID:12085208 [PTEN]
* Reid S et al. Biallelic BRCA2 mutations are associated with multiple malignancies in childhood including familial Wilms tumour. J Med Genet 42:147-51 (2005) PMID:15689453 [BRCA2]
* Bainbridge MN et al. Germline mutations in shelterin complex genes are associated with familial glioma. J Natl Cancer Inst 107:384 (2015) PMID:25482530 [POT1]
* Gan HK et al. The epidermal growth factor receptor variant III (EGFRvIII): where wild things are altered. FEBS J 280:5350-70 (2013) PMID:23777544 [EGFR]
